UTRN (utrophin)
Signalling relations curated in SPIKE. Organism: Homo sapiens.

- Upstream: MYC inhibits (-) UTRN by transcription regulation. MYC putative target genes [Zeller 2006, PMID 17093053]
- Interacts with: DTNA (IP) [PMID 10767429, 16713569]; SNTB1 (Y2H) [PMID 8576247, 17145710]; ABCA1 (Y2H) [PMID 17145710]; DTNB [PMID 10545507]; DISC1 (Y2H) [PMID 17043677]; PTPN12 (Y2H) [PMID 15231748]; DAG1 [PMID 10767429]; SNTB2 (Y2H) [PMID 8576247, 17145710]